Pathway: pyruvate fermentation to lactate
Organism: Mycoplasma capricolum subsp. capricolum (strain California kid / ATCC 27343 / NCTC 10154)

Class: Fermentation

Sub-pathway: (S)-lactate from pyruvate
Step 1 of 1: L-lactate dehydrogenase, gene ldh (MCAP_0439), UniProt Q2SS50, EC 1.1.1.27
  (S)-lactate + NAD(+) = pyruvate + NADH + H(+) [RHEA:23444]
  Location: Cytoplasm
  Function: Catalyzes the conversion of lactate to pyruvate.
  Evidence for the pathway: by sequence model
